An enzyme

Reaction:
* N-formyl-L-kynurenine + H2O = formate + L-kynurenine

Reactions in KEGG:
* Formylanthranilate + H2O <=> Formate + Anthranilate (R00988)
* 5-Hydroxy-N-formylkynurenine + H2O <=> 5-Hydroxykynurenine + Formate (R04911)
* L-Formylkynurenine + H2O <=> Formate + L-Kynurenine (R01959)

Substrates:
* N-formyl-L-kynurenine; H2O

Products:
* formate; L-kynurenine

Pathways:
* Tryptophan metabolism (map00380)
* Glyoxylate and dicarboxylate metabolism (map00630)
* Metabolic pathways (map01100)

This enzyme is arylformamidase.
EC 3.5.1.9
Class: Hydrolases > Acting on carbon-nitrogen bonds, other than peptide bonds > In linear amides
Systematic name: aryl-formylamine amidohydrolase
Also called: kynurenine formamidase; formylase; formylkynureninase; formylkynurenine formamidase; formamidase I; formamidase II

Comment:
* Also acts on other aromatic formylamines.

Orthologs:
* arylformamidase (kynB, K07130)
* kynurenine formamidase (BNA7, K14263): budding yeast BNA7
* arylformamidase (AFMID, K01432): human AFMID

History:
* EC 3.5.1.9 created 1961

References:
* HAYAISHI O and STANIER RY. The bacterial oxidation of tryptophan. III. Enzymatic activities of cell-free extracts from bacteria employing the aromatic pathway. J Bacteriol 62:691-709 (1951) PMID:14907621
* JAKOBY WB. Kynurenine formamidase from Neurospora. J Biol Chem 207:657-63 (1954) PMID:13163050
* MEHLER AH and KNOX WE. The conversion of tryptophan to kynurenine in liver. II. The enzymatic hydrolysis of formylkynurenine. J Biol Chem 187:431-8 (1950) PMID:14794728
